Organism: Homo sapiens
Source: DisGeNet, disease

Members (12):
- AKR1D1, BMP2, BMP6, CP, HAMP, HFE, HJV, HP, SLC11A2, SLC40A1, TFR2, TNF

Category: Hemochromatosis